RAD50 (RAD50 double strand break repair protein)
Homo sapiens, CollecTRI2

Regulator class: candidate transcription cofactor
Content: signed links from curated resources and from text mining of abstracts (ExTRI2); counts in brackets are statements of an increase or a decrease

Activated targets (15):
- XRCC2 (X-ray repair cross complementing 2): ExTRI2; PMID 26387567
- IL1B (interleukin 1 beta): ExTRI2; PMID 24777530
- ATM (ATM serine/threonine kinase): ExTRI2 (21 up, 0 down); PMID 15064416, 23525106, 15234984, 35153719, 15574463, 30698745, 28076792, 18644834 and 10 more
- NOS3 (nitric oxide synthase 3): ExTRI2; PMID 14716681
- LCK (LCK proto-oncogene, Src family tyrosine kinase): ExTRI2; PMID 18381424
- XRCC3 (X-ray repair cross complementing 3): ExTRI2; PMID 26387567
- ATR (ATR checkpoint kinase): ExTRI2 (2 up, 0 down); PMID 24694934, 18418382
- TOPBP1 (DNA topoisomerase II binding protein 1): ExTRI2; PMID 19279141
- RAD51 (RAD51 recombinase): ExTRI2; PMID 26387567
- AHR (aryl hydrocarbon receptor): ExTRI2; PMID 23997114
- DPYD (dihydropyrimidine dehydrogenase): ExTRI2; PMID 22510597
- CHEK1 (checkpoint kinase 1): ExTRI2 (2 up, 0 down); PMID 21461819, 28324505
- NBN (nibrin): ExTRI2 (3 up, 0 down); PMID 24141789, 17024177, 28369484, 17693401
- CYP1A1 (cytochrome P450 family 1 subfamily A member 1): ExTRI2; PMID 23997114
- CHEK2 (checkpoint kinase 2): ExTRI2; PMID 21461819

Repressed targets (2):
- H2AX (H2A.X variant histone): ExTRI2; PMID 31421823
- TERF1 (telomeric repeat binding factor 1): ExTRI2; PMID 17694070

Targets with no sign in the literature, given a positive sign by the database's default rules (8):
- TP53 (tumor protein p53): ExTRI2; PMID 22941933, 21461819
- IL13 (interleukin 13): ExTRI2; PMID 23569250, 15507491
- IL4 (interleukin 4): ExTRI2; PMID 23569250, 15507491
- FANCD2 (FA complementation group D2): ExTRI2; PMID 20023418, 19609304
- IL5 (interleukin 5): ExTRI2; PMID 23569250
- TRBV20OR9-2 (T cell receptor beta variable 20/OR9-2 (non-functional)): ExTRI2; PMID 20921278
- SMC1A (structural maintenance of chromosomes 1A): ExTRI2; PMID 22941933
- IGHE (immunoglobulin heavy constant epsilon): ExTRI2; PMID 24930997
